Organism: Mus musculus
Source: CORUM 5.0

Subunits:
- Sgca
- Sgcb
- Sgcd
- Sgcg

Complex: Skeletal muscle sarcoglycan complex SGC, alpha-beta-gamma-delta